# Knipholone
KEGG compound C10365

Properties:
* Formula: C24H18O8
* Exact mass: 434.1002
* Mol weight: 434.39

Classification:
* Lipids > PK  Polyketides > PK13 Aromatic polyketides > PK1304 Anthracenes and phenanthrenes
* Phytochemical compounds > Polyketides > Anthraquinones > Anthraquinone type

Cross-references:
* CAS: 94450-08-5
* PubChem: 12551
* KNApSAcK: C00002834
* NIKKAJI: J759.760F
